AI-1 (Vibrio harveyi) (cpd22817) in ModelSEED biochemistry

formula C8H13NO4, charge 0, mass 187.0; SMILES C[C@@H](O)CC(=O)N[C@H]1CCOC1=O; InChIKey FIXDIFPJOFIIEC-RITPCOANSA-N

Synonyms: N-(3-hydroxybutanoyl)-L-homoserine lactone; HAI-1; autoinducer 1 (Vibrio harveyi)

MetaCyc CPD-10781

Formed in:
- S-Adenosyl-L-methionine + Beta-3-hydroxybutyryl-ACPs <=> H+ + 5-Methylthioadenosine + ACP + AI-1 (Vibrio harveyi) (rxn20814, EC 2.3.1.184)
Consumed in:
- H2O + AI-1 (Vibrio harveyi) => H+ + N-(3-hydroxybutanoyl)-L-homoserine (rxn17786, EC 3.1.1.81)
- H2O + AI-1 (Vibrio harveyi) <=> (R)-3-Hydroxybutanoate + 2-Aminobutan-4-olide (rxn18176, EC 3.5.1.97)
- H2O + AI-1 (Vibrio harveyi) <=> (R)-3-Hydroxybutanoate + L-Homoserine lactone (rxn47344)